SHE
Organism: Homo sapiens
Identifier: Q5VZ18
Protein name: SH2 domain-containing adapter protein E

Regulation collected from pathway and interaction resources:
1. ABL1 (Tyrosine-protein kinase ABL1) acts on SHE [HPRD, SPIKE; PMID 9315092, 20841568]

Intercellular roles and location: intracellular, secreted